PXMP2: innate immunity interactions
Curated in InnateDB. Organism: Homo sapiens.

- PXMP2 interacts with Keap1 (physical association). pull down, epithelial cell, embryonic kidney cell line, PMID 20378532